Organism: Mus musculus
Source: PhosphoSitePlus regulatory sites

Modified sites with a known effect (2):
- Y493 phosphorylation: SSLGSQSyEDMRGIL | function: activity, induced; molecular association, regulation | process: cell differentiation, altered | protein binding: PIK3R1 (induced) | note: regulate Akt activation and B-cell differentiation through binding to PI3KR1 | PMID 12387743; 18025150
- Y522 phosphorylation: HEEDADSyENMDKSD | function: activity, induced; molecular association, regulation | process: cell differentiation, altered | protein binding: PIK3R1 (induced) | note: regulate Akt activation and B-cell differentiation through binding to PI3KR1 | PMID 12387743; 18025150

Protein: Cd19 (CD19 antigen)
Protein type: Cell surface; Membrane protein, integral
UniProt: P25918
